Cldn19 (MGI:MGI:3033992)
GO-CAM causal activity model. Organism: Mus musculus.

Annotated activities:
- Cldn19 acts causally upstream of or within neuronal action potential propagation [PMID 15883201]
- Cldn19 acts causally upstream of or within tight junction organization [PMID 15883201]
- Cldn19 acts causally upstream of or within apical junction assembly [PMID 15883201]
Other statements:
- Cldn19 (located in apical junction complex) [PMID 16427635]
- Cldn19 (located in basolateral plasma membrane) [PMID 16427635]
- Cldn19 (located in bicellular tight junction) [PMID 27583434]
- Cldn19 (located in cell junction (part of metanephros)) [PMID 16427635]
- Cldn19 (located in cytoplasm (part of metanephros)) [PMID 16427635]
- Cldn19 (located in nucleus (part of metanephros)) [PMID 16427635]